MNXR104301: Succinyldiaminopimelate transaminase

Reaction: 2-oxoglutarate (MNXM1368744) + N-succinyl-(2S,6S)-2,6-diaminopimelate (MNXM729177) = (S)-2-succinylamino-6-oxoheptanedioate (MNXM1563) + L-glutamate (MNXM741173)
Mass and charge balanced.
EC numbers: 2.6.1.17 (succinyldiaminopimelate transaminase)

The same reaction in each source database:
- BiGG SDPTA (Succinyldiaminopimelate transaminase): L-Glutamate + N-Succinyl-2-L-amino-6-oxoheptanedioate = 2-Oxoglutarate + N-Succinyl-LL-2,6-diaminoheptanedioate
- KEGG R04475 (N-succinyl-L-2,6-diaminoheptanedioate:2-oxoglutarate amino-transferase): N-Succinyl-LL-2,6-diaminoheptanedioate + 2-Oxoglutarate <=> N-Succinyl-2-L-amino-6-oxoheptanedioate + L-Glutamate
- MetaCyc SUCCINYLDIAMINOPIMTRANS-RXN: N-succinyl-L,L-2,6-diaminopimelate + 2-oxoglutarate <=> N-succinyl-2-amino-6-ketopimelate + L-glutamate
- Rhea 11960: N-succinyl-(2S,6S)-2,6-diaminopimelate + 2-oxoglutarate = (S)-2-succinylamino-6-oxoheptanedioate + L-glutamate
- ModelSEED rxn03087 (N-Succinyl-L-2,6-diaminoheptanedioate:2-oxoglutarate amino-transferase; N-Succinyl-L-2,6-diaminoheptanedioate:2-ocoglytarate; N-Succinyl-L-2,6-diaminoheptanedioate:2-oxoglutarate; N-succinyl-L-2,6-diaminoheptanedioate:2-oxoglutarate aminotransferase; N-succinyl-L-diaminopimelic glutamic transaminase; R04475; amino-transferase; succinyldiaminopimelate aminotransferase; succinyldiaminopimelate transaminase; succinyldiaminopimelatetransaminase): 2-Oxoglutarate + N-Succinyl-L-2,6-diaminopimelate = L-Glutamate + N-Succinyl-L-2-amino-6-oxopimelate
